Proposed model for the regulation of cardiomyocyte proliferation by the miR-15 family
The miR-15 Family Regulates Post-natal Mitotic Arrest of Cardiomyocytes. Enzo R. Porrello, et al. Circ Res. ;109(6):670-679. PMC3167208, F6

Proposed model for the regulation of cardiomyocyte proliferation by the miR-15 family. The miR-15 family is proposed to lie downstream of a tumor suppressor pathway that is activated in the heart shortly after birth. MiR-15 family members repress cardiomyocyte proliferation by inhibiting a number of cell cycle genes involved in G2/M phase transition and mitotic progression, including Chek1.

Possible Homo sapiens genes, matched automatically to the figure's text: CDKN1A, TCEAL1, NSG1, H3P16, TP53, TP63, TP73, CHEK1, WARS1
